EC 3.1.1.34: lipoprotein lipase (BRENDA) (part 6 of 7)
Reaction: triacylglycerol + H2O = diacylglycerol + a carboxylate

Post-translational modification:
- glycoprotein; Homo sapiens, Rattus norvegicus [Zhang 2003, Keiper 2001, Chou 2008, Badia-Villanueva 2014]
- glycoprotein (2 N-linked glykosylation sites per subunit); Homo sapiens [Kidani 2002]
- side-chain modification; Cavia porcellus, Bos taurus [Wang 1992]
- side-chain modification (8% carbohydrate, 2% mannose, 2% galactose, 3% glucosamine); Homo sapiens [Augustin 1978]
- side-chain modification (8.3% carbohydrate); Bos taurus [Iverius 1976]
- side-chain modification (8.3% carbohydrate including mannose, galactose, glucose, N-acetylglucosamine and sialic acid); Bos taurus [Iverius 1986]
- side-chain modification (N-glycosylation sites are Asn43 and Asn359); Homo sapiens [Wang 1992]
- side-chain modification (contains aminosugars); Bos taurus [Kinnunen 1976]
- side-chain modification (contains glucosamine); Cavia porcellus [Wallinder 1982]
- side-chain modification (glycoprotein); Homo sapiens, Rattus norvegicus, Bos taurus [Augustin 1978, Iverius 1986, Vydelingum 1986, Chung 1977, Iverius 1976, Egelrud 1972]

Variants:
- chimeric lipase consisting of the amino-terminal 314 amino acids of human lipoprotein lipase and the carboxyl-terminal 146 amino acids of human hepatic lipase. The chimeric enzyme hydrolyzes both long chain and short chain fatty acid triacylglycerols and has catalytic properties that are similar to lipoprotein lipase; Homo sapiens [Dichek 1993]
- chimeric lipase constructed of the N-terminal 329 residues of rat hepatic lipase linked to the C-terminal 136 residues of human lipoprotein lipase. The chimera hydrolyzes both monodisperse short-chain (esterase) and emulsified long-chain (lipase) triacylglycerol substrates with catalytic and kinetic properties closely resembling those of native lipase; Homo sapiens [Wong 1991]
- chimeric molecule between human lipoprotein lipase and rat hepatic lipase; Homo sapiens [Davis 1992]
- construction of the lipoprotein lipase truncation variant, LPLS447X, the truncation leads to increased lipoprotein uptake of the cells, gain-of-function phenotype in vivo. Mutant LPLS447X enhances lipoprotein uptake to a greater degree than wild-type LPL does; Homo sapiens [Hayne 2017]
- enzyme coated with both dextrin (D) and ionic surfactant (i) via lyophilization, LPL-D1, is prepared by freeze-drying a solution containing LPL (52% protein), dextrin (D), and surfactant at a 1:2:1 weight ratio in 1:1 (v/v) water-dioxane. LPL-D1 is as active as its native counterpart in water but about 3000fold more active than the latter in organic solvent; Burkholderia sp. [Lee 2015]
- exchanging lids between lipoprotein lipase and endothelial lipase only partially shifts the substrate specificity of the enzymes. Studies of a double chimera possessing both the lid and the C-terminal domain (C-domain) of endothelial lipase in the lipoprotein lipase backbone showed that the role of the lid in determining substrate specificity does not depend on the nature of the C-domain of the lipase; Homo sapiens [Griffon 2006]
- nonsense mutation Gln106Stop, missense mutations: Gly142Glu, Ala176Thr, Gly188Glu, Ile194Thr, Pro207Leu and Arg243His; Homo sapiens [Wang 1992]
- transgenic animals with beta-cell-specific overexpression or inactivation of enzyme. Enzyme activity and triglyceride content is increased in overexpressing islets, decreased enzyme activity enzyme-inactivated islets does not affect islets triglyceride content. Both overexpressing and enzyme-inactivited mice are strikingly hyperglycemic during glucose tolerance testing, and both show impaired glucose-simulated insulin secretion; Mus musculus [Pappan 2005]
- two LPL intronic variants may be associated with development of the hypertension endophenotype with elevated plasma triglycerid level (cSNPs g.7663364C4A in exon 8 and g.7664652C4G in exon 9); Homo sapiens [Chen 2009]
- C418Y (the mutation abolishes lipoprotein lipases's ability to bind to GPIHBP1 and therefore abolishes LPL transport across endothelial cells byGPIHBP1, without interfering with the enzyme catalytic activity or binding to heparin); Homo sapiens [Voss 2011]
- D204E (homozygous missense mutation identified in a patient with severe hypertriglyceridemia, post-heparin enzyme mass is almost normal, but the enzyme activity is remarkably decreased. In presence of phosphatidylethenolamine, phospatidylserine, and cardiolipin as emulsifier, triolein-hydrolizing activity of the mutant is higher than wild-type activity); Homo sapiens [Murano 2005]
- D9N (the mutation is associated with partial changes in enzyme function, plasma high density lipoprotein-C, triglyceride levels, and differential susceptibility to cardiovascular disease); Homo sapiens [Glisic 2008]
- E421K (the mutation abolishes lipoprotein lipases's ability to bind to GPIHBP1 and therefore abolishes LPL transport across endothelial cells byGPIHBP1, without interfering with the enzyme catalytic activity or binding to heparin); Homo sapiens [Voss 2011]
- K430A/R432A/K434A/K440A/K441A (the mutant LPL has little or no ability to bind to GPIHBP1 on the surface of cells); Homo sapiens [Gin 2008]
- N291S (the mutation is associated with partial changes in enzyme function, plasma high density lipoprotein-C, triglyceride levels, and differential susceptibility to cardiovascular disease); Homo sapiens [Glisic 2008]
- S447X (site-directed mutagenesis, the mutant is inhibited by angiopoietin-like protein 4 in the same way as the wild-type enzyme); Homo sapiens [Hayne 2017]
- S447X (the mutation is associated with a higher risk for pancreatic calcification and steatorrhea in hyperlipidemic pancreatitis); Homo sapiens [Chang 2009]
- S447X (the mutation results in truncation of the last two amino acids of the mature LPL and is the only mutation reported to increase enzymatic activity, the mutation is associated with differential susceptibility to cardiovascular disease); Homo sapiens [Glisic 2008]
- W114A (completely inactive lipase); Bos taurus [Lookene 1997]
- W390A (decreased activity with monoclonal antibody 5D2, decreased activity against a synthetic emulsion of long-chain triacylglycerols and in particular against rat lymph chylomicrons); Bos taurus [Lookene 1997]
- W55A (completely inactive lipase); Bos taurus [Lookene 1997]

Subunits:
- heparin-resistant binding of monomeric enzyme to monocytes and macrophages; Bos taurus [Makoveichuk 2004]
- x * 11000 + x * 16000, ratio 1:1, SDS-PAGE; Rattus norvegicus [Clegg 1979]
- x * 34000, SDS-PAGE, equilibrium sedimentation in presence of 6 M guanidine HCl and 0.1% mercaptoethanol; Rattus norvegicus [Chung 1977]
- x * 41700, SDS-PAGE; Bos taurus [Olivecrona 1982]
- x * 50314, calculation from nucleotide sequence; Mus musculus [Kirchgessner 1987]
- x * 56000, SDS-PAGE; Bos taurus, Rattus norvegicus, Homo sapiens [Hayashi 1986, Parkin 1982, Wang 2011]
- x * 58000, SDS-PAGE; Homo sapiens [Hayashi 1986]
- x * 60500, SDS-PAGE; Homo sapiens [Cheng 1985]
- x * 60900, SDS-PAGE; Gallus gallus [Gershenwald 1985]
- x * 63000, SDS-PAGE; Oncorhynchus mykiss [Skinner 1982]
- dimer; Rattus norvegicus, Mus musculus, Bos taurus, Homo sapiens [Iverius 1986, Yau 2009, Kersten 2014, Hayne 2017]
- dimer (2 * 48300, equilibrium sedimentation in guanidine under reducing und nonreducing conditions); Bos taurus [Iverius 1986, Iverius 1976]
- dimer (2 * 55000, dissociation of the dimer into monomers leads to irreversible loss of activity); Homo sapiens [Keiper 2001]
- dimer (2 * 60000, SDS-PAGE); Gallus gallus, Rattus norvegicus [Sato 1997]
- dimer (active enzyme); Homo sapiens [Shan 2009]
- dimer (inactive in the monomeric state); Homo sapiens [Zhang 2003]
- dimer (mass spectrometry, dynamic light scattering. Enzyme is a dynamice dimer in which the subunits rapidly exchange partners. Presence of heparin or lipoproteins does not markedly slow the exchange rate); Bos taurus [Lookene 2004]
- homodimer; Rattus norvegicus [Ricart-Jane 2008]
- homodimer (dissociation of the dimeric form to the monomeric form is associated with a conformational change of the molecule and irreversible loss of catalytic activity); Homo sapiens [Glisic 2008]
- monomer (1 * 60000, SDS-PAGE); Sus scrofa [Bensadoun 1974]
- monomer (1 * 67000, SDS-PAGE); Homo sapiens [Augustin 1978]

Molecular weight:
- 100000-110000 Da (gel filtration); Cavia porcellus [Wallinder 1982]
- 11000 Da (x * 11000 + x * 16000, ratio 1:1, SDS-PAGE); Rattus norvegicus [Clegg 1979]
- 121000 Da (gel filtration); Gallus gallus [Sato 1997]
- 123000 Da (gel filtration); Rattus norvegicus [Sato 1997]
- 16000 Da (x * 11000 + x * 16000, ratio 1:1, SDS-PAGE); Rattus norvegicus [Clegg 1979]
- 34000 Da (x * 34000, SDS-PAGE, equilibrium sedimentation in presence of 6 M guanidine HCl and 0.1% mercaptoethanol); Rattus norvegicus [Chung 1977]
- 41700 Da (x * 41700, SDS-PAGE); Bos taurus [Olivecrona 1982]
- 48300 Da (2 * 48300, equilibrium sedimentation in guanidine under reducing und nonreducing conditions); Bos taurus [Iverius 1986, Iverius 1976]
- 50314 Da (x * 50314, calculation from nucleotide sequence); Mus musculus [Kirchgessner 1987]
- 55000 Da (2 * 55000, dissociation of the dimer into monomers leads to irreversible loss of activity); Homo sapiens [Keiper 2001]
- 56000 Da (x * 56000, SDS-PAGE); Bos taurus, Rattus norvegicus, Homo sapiens [Hayashi 1986, Parkin 1982, Wang 2011]
- 58000 Da (x * 58000, SDS-PAGE); Homo sapiens [Hayashi 1986]
- 60000 Da (1 * 60000, SDS-PAGE); Sus scrofa [Bensadoun 1974]
- 60000 Da (2 * 60000, SDS-PAGE); Gallus gallus, Rattus norvegicus [Sato 1997]
- 60500 Da (x * 60500, SDS-PAGE); Homo sapiens [Cheng 1985]
- 60900 Da (x * 60900, SDS-PAGE); Gallus gallus [Gershenwald 1985]
- 62000 Da (gel filtration); Sus scrofa [Bensadoun 1974]
- 63000 Da (x * 63000, SDS-PAGE); Oncorhynchus mykiss [Skinner 1982]
- 64000 Da (gel filtratiion); Bos taurus [LaDu 1991]
- 67000 Da (gel filtration); Homo sapiens [Augustin 1978]
- 75000 Da (gel filtration); Rattus norvegicus [Clegg 1979]
- 96900 Da; Bos taurus [Iverius 1976]
- 96900 Da (calculation from sedimentation and diffusion data); Bos taurus [Iverius 1986]

pH optimum:
- 7 (assay at); Burkholderia sp. [Oh 2016]
- 7.4 (assay at); Homo sapiens [Reimund 2017, Heerwagen 2018]
- 8 (assay at); Homo sapiens [Hayne 2017, Mahat 2016]
- 8-8.5; Oncorhynchus mykiss [Skinner 1982]
- 8.3; Rhizopus japonicus [Aisaka 1980]
- 8.5; Gallus gallus, Rattus norvegicus [Sato 1997]
- 8.7; Homo sapiens, Bos taurus [Hayashi 1986]
- 8.8 (hydrolysis of triolein); Sus scrofa [Bensadoun 1974]
- 9 ((3-[1,1-dimethyl-2-hydroxyethyl]amino)-2-hydroxypropane-sulfonic acid buffer); Bos taurus [LaDu 1991]
- 9.4 (glycine buffer); Bos taurus [LaDu 1991]

pH range:
- 7.2-8.9 (pH 7.2: about 45% of maximal activity, pH 8.9: about 95% of maximal activity); Bos taurus [Hayashi 1986]
- 7.5-9.8 (pH 7.5: about 80% of maximal activity, pH 9.8: about 55% of maximal activity); Oncorhynchus mykiss [Skinner 1982]

Temperature optimum:
- 25 °C (assay at); Burkholderia sp. [Oh 2016]
- 25-40 °C (assay at); Burkholderia sp. [Lee 2015]
- 30 °C (assay at); Mus musculus, Bos taurus [Yau 2009]
- 35 °C (asssay at); Aspergillus niger [Ding 2015]
- 37 °C; Oncorhynchus mykiss, Gallus gallus, Rattus norvegicus [Skinner 1982, Sato 1997]
- 37 °C (assay at); Homo sapiens [Hayne 2017, Mahat 2016, Heerwagen 2018]

Temperature range:
- 20-40 °C (20°C: about 35% of maximal activity, 40°C: about 50% of maximal activity); Oncorhynchus mykiss [Skinner 1982]

pI:
- 6.8-8.6 (isoelectric focusing); Homo sapiens [Badia-Villanueva 2014]

pH stability:
- 4 (45°C, 15 min, 70% loss of activity); Rhizopus japonicus [Aisaka 1980]
- 5 (45°C, 15 min, stable); Rhizopus japonicus [Aisaka 1980]
- 6.5 (rapid inactivation below); Bos taurus [Egelrud 1972]
- 7 (45°C, 15 min, 10% loss of activity); Rhizopus japonicus [Aisaka 1980]
- 8.5 (rapid inactivation above); Bos taurus [Egelrud 1972]

Thermal stability:
- high concentrations of glycerol or glycine prevent inactivation at 37°C and at 4°C; Bos taurus [Iverius 1976]
- 18 °C (5 mM sodium barbital buffer, pH 7.5, 20% v/v glycerol, 0.1% v/v Triton X-100, 2 M NaCl, half-life: 40 h); Rattus norvegicus [Parkin 1982]
- 25 °C (approx. 20% loss of activity after 30 min); Oncorhynchus mykiss [Lindberg 2002]
- 25 °C (no loss of activity after 30 min); Homo sapiens, Bos taurus [Lindberg 2002]
- 37 °C (10 min, absence of apop C-II, 15% loss of activity); Bos taurus [Hayashi 1986]
- 37 °C (30% loss of activity after 30 min); Homo sapiens, Bos taurus [Lindberg 2002]
- 37 °C (77% loss of activity after 6 min); Oncorhynchus mykiss [Lindberg 2002]
- 37 °C (rapid loss of activity); Bos taurus [Egelrud 1972]
- 40 °C (20 min, 50% loss of activity); Homo sapiens [Cheng 1985]
- 50 °C (pH 5-7, 15 min, stable up to); Rhizopus japonicus [Aisaka 1980]

Stability:
- enzyme has a strong propensity to aggregate. No aggregation is observed at 0.3 M NaCl concentration or higher. Albumin or heparin may prevent aggregation at 0.15 M NaCl; Bos taurus [Lookene 2004]
- heparin has a limited role in stabilizing the bound LPL active dimers; Homo sapiens [Shan 2009]
- high concentrations of NaCl increase the rate of inactivation; Bos taurus [Egelrud 1972]
- the partially purified enzyme at later stages is stabilized by the inclusion of 20% glycerol in the buffer; Sus scrofa [Bensadoun 1974]

Storage:
- -70°C, 1 mg bovine serum albumin per ml or 50% glycerol, stable for several days; Sus scrofa [Bensadoun 1974]
- -70°C, 8 weeks, 20% loss of activity; Rattus norvegicus [Parkin 1982]
- 0°C, 1% serum albumin, 1 h, 60% loss of activity; Bos taurus [Hayashi 1986]
- 4°C, moderate stability; Bos taurus [Egelrud 1972]

Organic solvents:
- activation of a lipoprotein lipase from Burkholderia species by glucose-headed surfactants (GHSs) for enhancing its catalytic activity in organic solvent, three different GHSs, resulting in BSLPL-1a-G, BSLPL-1b-G, and BSLPL-1c-G, are evaluated, overview. Nearly aqueous-like activity of lipoprotein lipase treated with GHS in organic solvent. GHS-treated lipoprotein lipase are determined for the hydrolysis or alcoholysis of p-nitrophenyl acetate. GHS-treated lipoprotein lipase is 4 to 5 orders of magnitude more active than its native counterpart in organic solvent; Burkholderia sp. [Oh 2016]
- lipoprotein lipase (LPL) from Burkholderia species is also highly active in organic solvent if it is coated with both dextrin (D) and ionic surfactant (i) via lyophilization. LPL-D1 is as active as its native counterpart in water but about 3000fold more active than the latter in organic solvent; Burkholderia sp. [Lee 2015]

Cloning:
- chimeric lipase consisting of the amino-terminal 314 amino acids of human lipoprotein lipase and the carboxyl-terminal 146 amino acids of human hepatic lipase; Homo sapiens [Dichek 1993]
- expressed in Escherichia coli; Mus musculus [Weinstein 2008]
- expressed in HEK-293 cells; Homo sapiens [Shan 2009]
- expressed in J-774 cells; Homo sapiens [Maingrette 2008]
- expressed in Mus musculus; Homo sapiens [Takahashi 2008]
- expressed in Mus musculus mammary glands (milk); Homo sapiens [Wang 2011]
- expression in COS cells; Homo sapiens [McCoy 2002]
- expression in HEK 293 cells; Homo sapiens [Keiper 2001]
- expression in HHO cells; Bos taurus [McIlhargey 2003]
- expression in rabbit inhibits diet-induced hypercholesterolemia and atherosclerosis; Homo sapiens [Fan 2001]
- expression in Sf21 insect cells, coexpression with calreticulin enhances yield of active LPL by a factor 9; Homo sapiens [Zhang 2003]
- expression of LPL mini gene in mice; Homo sapiens [Esenabhalu 2002]
- fusion protein consisting of the complete lipoprotein lipase molecule and the mature form of apolipoprotein CII, expression in human embryonic kidney 293 cells; Homo sapiens [Hoffmann 1996]
- gene Lpl, DNA and amino acid sequence determination and analysis, sequence comparisons and phylogenetic tree based on lipoprotein lipase amino acid sequences, real-time quantitative PCR enzyme expression analysis; Planiliza haematocheilus [Wang 2018]
- gene Lpl, quantitative real-time PCR enzyme expression analysis; Homo sapiens [Heerwagen 2018]
- gene Lpl, real-time PCR enzyme expression analysis; Homo sapiens, Mus musculus [Bruce 2018]
- LPL overexpression in Mus musculus skeletal muscle increases cold tolerance by enhancing capacity for fat oxidation, producing an avian-like phenotype in which skeletal muscle contributes significantly to the thermogenic response to cold temperatures; Homo sapiens [Jensen 2008]

Purification:
- biotinylated enzyme by sucrose density gradient centrifugation and heparin affinity chromatography; Bos taurus [Yau 2009]
- heparin affinity chromatography; Bos taurus [Hussain 2000]
- heparin-Sepharose, partially purified; Oncorhynchus mykiss [Lindberg 2002]
- partial; Homo sapiens, Bos taurus [Goldberg 1986]
- partially purified by heparin-Sepharose column chromatography; Homo sapiens [Imamura 2008]
- partially purified using heparin-Sepharose affinity column chromatography; Homo sapiens [Badia-Villanueva 2014]
- recombinant enzyme is purified by TALON metal affinity resin chromatography; Mus musculus [Weinstein 2008]
- recombinant LPL; Bos taurus [McIlhargey 2003]
- recombinant wild-type and mutant enzymes by heparin affinity chromatography; Homo sapiens [Hayne 2017]
- sedimentation in 10 mM sodium sulfite followed by centrifugation; Rattus norvegicus [Boualga 2009]

References:
[Augustin 1978] Augustin, J.; Freeze, H.; Tejada, P.; Brown, W.V. A comparison of molecular properties of hepatic triglyceride lipase and lipoprotein lipase from human post-heparin plasma (1978), J. Biol. Chem., 253, 2912-2920.
[Davis 1992] Davis, R.C.; Wong, H.; Nikazy, J.; Wang, K.; Han, Q.; Schotz, M.C. Chimeras of hepatic lipase and lipoprotein lipase. Domain localization of enzyme-specific properties (1992), J. Biol. Chem., 267, 21499-21504.
[Dichek 1993] Dichek, H.L.; Parrott, C.; Ronan, R.; Brunzell, J.D.; Brewer, H.B.; Santamarina-Fojo, S. Functional characterization of a chimeric lipase genetically engineered from human lipoprotein lipase and human hepatic lipase (1993), J. Lipid Res., 34, 1393-1401.
[Wong 1991] Wong, H.; Davis, R.C.; Nikazy, J.; Seebart, K.E.; Schotz, M.C. Domain exchange: characterization of a chimeric lipase of hepatic lipase and lipoprotein lipase (1991), Proc. Natl. Acad. Sci. USA, 88, 11290-11294.
[Lookene 1997] Lookene, A.; Groot, N.B.; Kastelein, J.J.P.; Olivecrona, G.; Bruin, T. Mutation of tryptophan residues in lipoprotein lipase. Effects on stability, immunoreactivity, and catalytic properties (1997), J. Biol. Chem., 272, 766-772.
[Kirchgessner 1987] Kirchgessner, T.G.; Svenson, K.L.; Lusis, A.J.; Schotz, M.C. The sequence of cDNA encoding lipoprotein lipase. A member of a lipase gene family (1987), J. Biol. Chem., 262, 8463-8466.
[Iverius 1986] Iverius, P.H.; Ístlund-Lindqvist, A.M. Preparation, characterization, and measurement of lipoprotein lipase (1986), Methods Enzymol., 129, 691-704.
[Hayashi 1986] Hayashi, R.; Tajima, S.; Yamamoto, A. Purification and characterization of lipoprotein lipase from human postheparin plasma and its comparison with purified bovine milk lipoprotein lipase (1986), J. Biochem., 100, 319-331.
[Vydelingum 1986] Vydelingum, N.A.; AlQuadan, F.; Kissebah, A.H.; Etienne, J. Characterization of rat adipose tissue lipoprotein lipase using a monospecific antibody (1986), Biochim. Biophys. Acta, 876, 399-412.
[Gershenwald 1985] Gershenwald, J.E.; Bensadoun, A.; Saluja, A. Monoclonal antibodies to avian lipoprotein lipase. Purification of the enzyme by immunoaffinity chromatography (1985), Biochim. Biophys. Acta, 836, 286-295.
[Cheng 1985] Cheng, C.F.; Bensadoun, A.; Bersot, T.; Hsu, J.S.; Melford, K.H. Purification and characterization of human lipoprotein lipase and hepatic triglyceride lipase. Reactivity with monoclonal antibodies to hepatic triglyceride lipase (1985), J. Biol. Chem., 260, 10720-10727.
[Parkin 1982] Parkin, S.M.; Speake, B.K.; Robinson, D.S. Purification and characterization of rat adipose tissue lipoprotein lipase (1982), Biochem. J., 207, 485-495.
[Skinner 1982] Skinner, E.R.; Youssef, A.M. The characterization of lipoprotein lipase isolated from the post-heparin plasma of the rainbow trout, Salmo gairdneri Richardson (1982), Biochem. J., 203, 727-734.
[Olivecrona 1982] Olivecrona, T.; Bengtsson, G.; Osborne, J.C. Molecular properties of lipoprotein lipase. Effects of limited trypsin digestion on molecular weight and secondary structure (1982), Eur. J. Biochem., 124, 629-633.
[Wallinder 1982] Wallinder, L.; Bengtsson, G.; Olivecrona, T. Purification and properties of lipoprotein lipase in guinea pig milk (1982), Biochim. Biophys. Acta, 711, 107-113.
[Aisaka 1980] Aisaka, K.; Terada, O. Purification and properties of lipoprotein lipase from Rhizopus japonicus (1980), Agric. Biol. Chem., 44, 799-805.
[Clegg 1979] Clegg, R.A. Lipoprotein lipase in lactating rat mammary tissue: purification, characterization and surface location on isolated mammary cells [proceedings (1979), Biochem. Soc. Trans., 7, 1053-1054.
[Chung 1977] Chung, J.; Scanu, A.M. Isolation, molecular properties, and kinetic characterization of lipoprotein lipase from rat heart (1977), J. Biol. Chem., 252, 4202-4209.
[Iverius 1976] Iverius, P.H.; Ístlund-Lindqvist, A.M. Lipoprotein lipase from bovine milk. Isolation procedure, chemical characterization, and molecular weight analysis (1976), J. Biol. Chem., 251, 7791-7795.
[Kinnunen 1976] Kinnunen, P.K.J.; Huttunen, J.K.; Ehnholm, C. Properties of purified bovine milk lipoprotein lipase (1976), Biochim. Biophys. Acta, 450, 342-351.
[Bensadoun 1974] Bensadoun, A.; Ehnholm, C.; Steinberg, D.; Brown, W.V. Purification and characterization of lipoprotein lipase from pig adipose tissue (1974), J. Biol. Chem., 249, 2220-2227.
[Egelrud 1972] Egelrud, T.; Olivecrona, T. The purification of a lipoprotein lipase from bovine skim milk (1972), J. Biol. Chem., 247, 6212-6217.
[Hoffmann 1996] Hoffmann, M.H.; Stoffel, W. Construction and functional characterization of recombinant fusion proteins of human lipoprotein lipase and apolipoprotein CII (1996), Eur. J. Biochem., 237, 545-552.
[Wang 1992] Wang, C.S.; Hartsuck, J.; McConathy, J. Structure and functional properties of lipoprotein lipase (1992), Biochim. Biophys. Acta, 1123, 1-17.
[Goldberg 1986] Goldberg, I.J.; Blaner, W.S.; Goodman, D.S. Immunologic and enzymatic comparisons between human and bovine lipoprotein lipase (1986), Arch. Biochem. Biophys., 244, 580-584.
[LaDu 1991] LaDu, M.J.; Schultz, C.J.; Essig, D.A.; Palmer, W.K. Characterization of serum-stimulated lipoprotein lipase from bovine heart (1991), Int. J. Biochem., 23, 405-411.
[Sato 1997] Sato, K.; Akiba, Y.; Horiguchi, M. Species differences between chickens and rats in chemical properties of adipopse tissue lipoprotein lipase (1997), Comp. Biochem. Physiol. A, 118, 855-858.
[Kidani 2002] Kidani, T.; Sakayama, K.; Masuno, H.; Takubo, N.; Matsuda, Y.; Okuda, H.; Yamamoto, H. Active-dimeric form of lipoprotein lipase increases in the adipose tissue of patients with rheumatoid arthritis treated with prednisolone (2002), Biochim. Biophys. Acta, 1584, 31-36.
[Esenabhalu 2002] Esenabhalu, V.E.; Cerimagic, M.; Malli, R.; Osibow, K.; Levak-Frank, S.; Frieden, M.; Sattler, W.; Kostner, G.M.; Zechner, R.; Graier, W.F. Tissue-specific expression of human lipoprotein lipase in the vascular system affects vascular reactivity in transgenic mice (2002), Br. J. Pharmacol., 135, 143-154.
[Lindberg 2002] Lindberg, A.; Olivecrona, G. Lipoprotein lipase from rainbow trout differs in several respects from the enzyme in mammals (2002), Gene, 292, 213-223.
[Hussain 2000] Hussain, M.M.; Obunike, J.C.; Shaheen, A.; Hussain, M.J.; Shelness, G.S.; Goldberg, I.J. High affinity binding between lipoprotein lipase and lipoproteins involves multiple ionic and hydrophobic interactions, does not require enzyme activity, and is modulated by glycosaminoglycans (2000), J. Biol. Chem., 275, 29324-29330.
[Fan 2001] Fan, J.; Unoki, H.; Kojima, N.; Sun, H.; Shimoyamada, H.; Deng, H.; Okazaki, M.; Shikama, H.; Yamada, N.; Watanabe, T. Overexpression of lipoprotein lipase in transgenic rabbits inhibits diet-induced hypercholesterolemia and atherosclerosis (2001), J. Biol. Chem., 276, 40071-40079.
[McIlhargey 2003] McIlhargey, T.L.; Yang, Y.; Wong, H.; Hill, J.S. Identification of a lipoprotein lipase cofactor-binding site by chemical cross-linking and transfer of apolipoprotein C-II-responsive lipolysis from lipoprotein lipase to hepatic lipase (2003), J. Biol. Chem., 278, 23027-23035.
[Zhang 2003] Zhang, L.; Wu, G.; Tate, C.G.; Lookene, A.; Olivecrona, G. Calreticulin promotes folding/dimerization of human lipoprotein lipase expressed in insect cells (sf21) (2003), J. Biol. Chem., 278, 29344-29351.
[Keiper 2001] Keiper, T.; Schneider, J.G.; Dugi, K.A. Novel site in lipoprotein lipase (LPL415-438) essential for substrate interaction and dimer stability (2001), J. Lipid Res., 42, 1180-1186.
[McCoy 2002] McCoy, M.G.; Sun, G.S.; Marchadier, D.; Maugeais, C.; Glick, J.M.; Rader, D.J. Characterization of the lipolytic activity of endothelial lipase (2002), J. Lipid Res., 43, 921-929.
[Murano 2005] Murano, T.; Sako, T.; Oikawa, S.; Shirai, K. The recovery of dysfunctional lipoprotein lipase (Asp204-Glu) activity by modification of substrate (2005), Atherosclerosis, 183, 101-107.
[Makoveichuk 2004] Makoveichuk, E.; Castel, S.; Vilaro, S.; Olivecrona, G. Lipoprotein lipase-dependent binding and uptake of low density lipoproteins by THP-1 monocytes and macrophages: possible involvement of lipid rafts (2004), Biochim. Biophys. Acta, 1686, 37-49.
[Lookene 2004] Lookene, A.; Zhang, L.; Hultin, M.; Olivecrona, G. Rapid subunit exchange in dimeric lipoprotein lipase and properties of the inactive monomer (2004), J. Biol. Chem., 279, 49964-49972.
[Pappan 2005] Pappan, K.L.; Pan, Z.; Kwon, G.; Marshall, C.A.; Coleman, T.; Goldberg, I.J.; McDaniel, M.L.; Semenkovich, C.F. Pancreatic beta-cell lipoprotein lipase independently regulates islet glucose metabolism and normal insulin secretion (2005), J. Biol. Chem., 280, 9023-9029.
[Griffon 2006] Griffon, N.; Budreck, E.C.; Long, C.J.; Broedl, U.C.; Marchadier, D.H.; Glick, J.M.; Rader, D.J. Substrate specificity of lipoprotein lipase and endothelial lipase: studies of lid chimeras (2006), J. Lipid Res., 47, 1803-1811.
[Takahashi 2008] Takahashi, M.; Hiyama, Y.; Yokoyama, M.; Yu, S.; Hu, Y.; Melford, K.; Bensadoun, A.; Goldberg, I.J. In vivo arterial lipoprotein lipase expression augments inflammatory responses and impairs vascular dilatation (2008), Arterioscler. Thromb. Vasc. Biol., 28, 455-462.
[Chou 2008] Chou, Y.C.; Tsai, Y.C.; Chen, C.M.; Chen, S.M.; Lee, J.A. Determination of lipoprotein lipase activity in post heparin plasma of streptozotocin-induced diabetic rats by high-performance liquid chromatography with fluorescence detection (2008), Biomed. Chromatogr., 22, 502-510.
[Ricart-Jane 2008] Ricart-Jane, D.; Casanovas, A.; Jane, N.; Gonzalez, M.A.; Buira-Morell, I.; Ribera, J.; Llobera, M.; Lopez-Tejero, M.D. Nitric oxide and the release of lipoprotein lipase from white adipose tissue (2008), Cell. Physiol. Biochem., 22, 525-530.
[Boualga 2009] Boualga, A.; Prost, J.; Taleb-Senouci, D.; Krouf, D.; Kharoubi, O.; Lamri-Senhadji, M.; Belleville, J.; Bouchenak, M. Purified chickpea or lentil proteins impair VLDL metabolism and lipoprotein lipase activity in epididymal fat, but not in muscle, compared to casein, in growing rats (2009), Eur. J. Nutr., 48, 162-169.
[Chen 2009] Chen, P.; Jou, Y.S.; Fann, C.S.; Chen, J.W.; Chung, C.M.; Lin, C.Y.; Wu, S.Y.; Kang, M.J.; Chen, Y.C.; Jong, Y.S.; Lo, H.M.; Kang, C.S.; Chen, C.C.; Chang, H.C.; Huang, N.K.; Wu, Y.L.; Pan, W.H. Lipoprotein lipase variants associated with an endophenotype of hypertension: hypertension combined with elevated triglycerides (2009), Hum. Mutat., 30, 49-55.
[Gin 2008] Gin, P.; Yin, L.; Davies, B.S.; Weinstein, M.M.; Ryan, R.O.; Bensadoun, A.; Fong, L.G.; Young, S.G.; Beigneux, A.P. The acidic domain of GPIHBP1 is important for the binding of lipoprotein lipase and chylomicrons (2008), J. Biol. Chem., 283, 29554-29562.
[Weinstein 2008] Weinstein, M.M.; Yin, L.; Beigneux, A.P.; Davies, B.S.; Gin, P.; Estrada, K.; Melford, K.; Bishop, J.R.; Esko, J.D.; Dallinga-Thie, G.M.; Fong, L.G.; Bensadoun, A.; Young, S.G. Abnormal patterns of lipoprotein lipase release into the plasma in GPIHBP1-deficient mice (2008), J. Biol. Chem., 283, 34511-34518.
[Shan 2009] Shan, L.; Yu, X.C.; Liu, Z.; Hu, Y.; Sturgis, L.T.; Miranda, M.L.; Liu, Q. The angiopoietin-like proteins ANGPTL3 and ANGPTL4 inhibit lipoprotein lipase activity through distinct mechanisms (2009), J. Biol. Chem., 284, 1419-1424.
[Chang 2009] Chang, Y.T.; Chang, M.C.; Su, T.C.; Liang, P.C.; Su, Y.N.; Kuo, C.H.; Wei, S.C.; Wong, J.M. Lipoprotein lipase mutation S447X associated with pancreatic calcification and steatorrhea in hyperlipidemic pancreatitis (2009), J. Clin. Gastroenterol., 43, 591-596.
[Imamura 2008] Imamura, S.; Kobayashi, J.; Nakajima, K.; Sakasegawa, S.; Nohara, A.; Noguchi, T.; Kawashiri, M.A.; Inazu, A.; Deeb, S.S.; Mabuchi, H.; Brunzell, J.D. A novel method for measuring human lipoprotein lipase and hepatic lipase activities in postheparin plasma (2008), J. Lipid Res., 49, 1431-1437.
[Maingrette 2008] Maingrette, F.; Li, L.; Renier, G. C-reactive protein enhances macrophage lipoprotein lipase expression (2008), J. Lipid Res., 49, 1926-1935.
[Jensen 2008] Jensen, D.R.; Knaub, L.A.; Konhilas, J.P.; Leinwand, L.A.; MacLean, P.S.; Eckel, R.H. Increased thermoregulation in cold-exposed transgenic mice overexpressing lipoprotein lipase in skeletal muscle: an avian phenotype? (2008), J. Lipid Res., 49, 870-879.
[Glisic 2008] Glisic, S.; Arrigo, P.; Alavantic, D.; Perovic, V.; Prljic, J.; Veljkovic, N. Lipoprotein lipase: A bioinformatics criterion for assessment of mutations as a risk factor for cardiovascular disease (2008), Proteins Struct. Funct. Bioinform., 70, 855-862.
[Yau 2009] Yau, M.H.; Wang, Y.; Lam, K.S.; Zhang, J.; Wu, D.; Xu, A. A highly conserved motif within the NH2-terminal coiled-coil domain of angiopoietin-like protein 4 confers its inhibitory effects on lipoprotein lipase by disrupting the enzyme dimerization (2009), J. Biol. Chem., 284, 11942-11952.
[Wang 2011] Wang, Y.; Tong, J.; Li, S.; Zhang, R.; Chen, L.; Wang, Y.; Zheng, M.; Wang, M.; Liu, G.; Dai, Y.; Zhao, Y.; Li, N. Over-expression of human lipoprotein lipase in mouse mammary glands leads to reduction of milk triglyceride and delayed growth of suckling pups (2011), PLoS ONE, 6, e20895.
[Voss 2011] Voss, C.V.; Davies, B.S.; Tat, S.; Gin, P.; Fong, L.G.; Pelletier, C.; Mottler, C.D.; Bensadoun, A.; Beigneux, A.P.; Young, S.G. Mutations in lipoprotein lipase that block binding to the endothelial cell transporter GPIHBP1 (2011), Proc. Natl. Acad. Sci. USA, 108, 7980-7984.
[Badia-Villanueva 2014] Badia-Villanueva, M.; Carulla, P.; Carrascal, M.; Abian, J.; Llobera, M.; Casanovas, A.; Dolores Lopez-Tejero, M. Lipoprotein lipase isoelectric point isoforms in humans (2014), Biochem. Biophys. Res. Commun., 445, 480-485.
[Kersten 2014] Kersten, S. Physiological regulation of lipoprotein lipase (2014), Biochim. Biophys. Acta, 1841, 919-933.
[Lee 2015] Lee, J.; Oh, Y.; Choi, Y.; Choi, E.; Kim, K.; Park, J.; Kim, M. Dynamic kinetic resolution of diarylmethanols with an activated lipoprotein lipase (2015), ACS Catal., 5, 683-689 .
[Wang 2018] Wang, A.; Yang, W.; Liu, F.; Wang, Z.; Cang, P.; Yin, X.; Yu, Y.; Qiao, G.; Ni, J. Cloning and characterization of lipoprotein lipase (LPL) and the effects of dietary lipid levels on the expression of LPL in the redlip mullet (Liza haematocheila) (2018), Aquacult. Nutr., 24, 832-841 .
[Hayne 2017] Hayne, C.K.; Lafferty, M.J.; Eglinger, B.J.; Kane, J.P.; Neher, S.B. Biochemical analysis of the lipoprotein lipase truncation variant, LPLS447X, reveals increased lipoprotein uptake (2017), Biochemistry, 56, 525-533 .
[Ding 2015] Ding, Y.; Ni, X.; Gu, M.; Li, S.; Huang, H.; Hu, Y. Knoevenagel condensation of aromatic aldehydes with active methylene compounds catalyzed by lipoprotein lipase (2015), Catal. Commun., 64, 101-104 .
[Bruce 2018] Bruce, K.D.; Gorkhali, S.; Given, K.; Coates, A.M.; Boyle, K.E.; Macklin, W.B.; Eckel, R.H. Lipoprotein lipase is a feature of alternatively-activated microglia and may facilitate lipid uptake in the CNS during demyelination (2018), Front. Mol. Neurosci., 11, 57 .
[Reimund 2017] Reimund, M.; Kovrov, O.; Olivecrona, G.; Lookene, A. Lipoprotein lipase activity and interactions studied in human plasma by isothermal titration calorimetry (2017), J. Lipid Res., 58, 279-288 .
[Oh 2016] Oh, Y.; Choi, Y.; Yun, I.; Lee, E.; Kim, K.; Kim, M. Nearly aqueous-like activity of lipoprotein lipase treated with glucose-headed surfactant in organic solvent (2016), J. Mol. Catal. B, 134, 148-153 .
[Mahat 2016] Mahat, B.; Chasse, E.; Mauger, J.F.; Imbeault, P. Effects of acute hypoxia on human adipose tissue lipoprotein lipase activity and lipolysis (2016), J. Transl. Med., 14, 212 .
[Heerwagen 2018] Heerwagen, M.J.R.; Gumina, D.L.; Hernandez, T.L.; Van Pelt, R.E.; Kramer, A.W.; Janssen, R.C.; Jensen, D.R.; Powell, T.L.; Friedman, J.E.; Winn, V.D.; Barbour, L.A. Placental lipoprotein lipase activity is positively associated with newborn adiposity (2018), Placenta, 64, 53-60 .